Organism: Pseudomonas aeruginosa PAO1
Location: Cytoplasmic
General function: negative regulation of transcription, DNA-templated, regulation of cellular response to oxidative stress, regulation of transcription, DNA-templated
Specific function: transcription regulatory region DNA binding, sequence-specific DNA binding transcription factor activity

Gene Ontology:
Component: intracellular
Function: transcription regulatory region DNA binding; sequence-specific DNA binding transcription factor activity
Process: negative regulation of transcription, DNA-templated; regulation of cellular response to oxidative stress; regulation of transcription, DNA-templated

Protein: OhrR (ohrR, PA2849)